Pathway: Glycogenolysis
Organism: Homo sapiens
SIGNOR pathway: SIGNOR-Glycogenolysis

Glycogenolysis is the breakdown of glycogen (n) to glucose-1-phosphate and glycogen (n-1). Glycogen branches are catabolized by the sequential removal of glucose monomers via phosphorolysis, by the enzyme glycogen phosphorylase (Wikipedia)

Causal relations, from stimulus to outcome:
α-D-glucose (small molecule) [extracellular] up-regulates Glycolysis (phenotype).
  Evidence (PMID 23680095; Homo sapiens): Glycolysis is a cytoplasmic non-oxidative reaction for glucose degradation that is composed of 9 pro cesses. A non-specific HK enzyme by using ATP phosphorylates glucose following entrance to the cell and converts it to G6P.

glycogen (small molecule) up-regulates the quantity of alpha-D-glucose 1-phosphate(2-) (small molecule) as its precursor.
  Evidence (PMID 3346228; Homo sapiens): Mammalian glycogen phosphorylases are found in at least three isozymic forms that can be distinguished by functional and structural properties as well as by the tissues in which they are preferentially expressed […] Each phosphorylase isozyme fulfills different physiological requirements even though all forms of the enzyme catalyze the same reaction, the phosphorolysis of glycogen to yield glucose 1-phosphate.

PGM1 (Phosphoglucomutase-1) up-regulates the quantity of alpha-D-glucose 6-phosphate(2-) (small molecule) by chemical modification.
  Evidence (PMID 32898648; Homo sapiens): Human PGM1 deficiency is an inborn error of metabolism (OMIM: 614921), affecting cellular glucose homeostasis, the storage of glucose as glycogen, and the N-glycosylation of proteins. Like other PGM enzymes, the human protein catalyzes the Mg2+-dependent interconversion of glucose 1-phosphate (G1P) and glucose 6-phosphate (G6P).

PGM2 (Phosphopentomutase) up-regulates the quantity of alpha-D-glucose 6-phosphate(2-) (small molecule) by chemical modification.
  Evidence (PMID 32898648; Homo sapiens): Human PGM1 deficiency is an inborn error of metabolism (OMIM: 614921), affecting cellular glucose homeostasis, the storage of glucose as glycogen, and the N-glycosylation of proteins. Like other PGM enzymes, the human protein catalyzes the Mg2+-dependent interconversion of glucose 1-phosphate (G1P) and glucose 6-phosphate (G6P).

PKA (protein family: PRKACA, PRKACG, PRKACB) down-regulates the activity of PHKA1 by phosphorylation.
  Evidence (PMID 10487978; Homo sapiens): Phosphorylation of the alpha and beta subunits by the 3',5'-cyclic adenosine monophosphate (cAMP)-dependent protein kinase (PKA) also relieves inhibition of the gamma subunit and thereby activates the enzyme.

PKA (protein family) down-regulates the activity of PHKA2 by phosphorylation.
  Evidence (PMID 10487978; Homo sapiens): Phosphorylation of the alpha and beta subunits by the 3',5'-cyclic adenosine monophosphate (cAMP)-dependent protein kinase (PKA) also relieves inhibition of the gamma subunit and thereby activates the enzyme.

PP1 (protein family: PPP1CC, PPP1CA, PPP1CB) down-regulates the activity of PYG (protein family) by dephosphorylation.
  Evidence (PMID 22225877; Homo sapiens, Chang cell): GP is the first protein whose function was discovered to be regulated by reversible protein phosphorylation, which is controlled by phosphorylase kinase (PhK) and protein phosphatase 1 (PP1). Here we report that lysine acetylation negatively regulates GP activity by both inhibiting enzyme activity directly and promoting dephosphorylation

Gluconeogenesis (phenotype) up-regulates α-D-glucose (small molecule) [extracellular].
  Evidence (PMID 12093795; Homo sapiens): Glucose-6-phosphatase (G6Pase,1 EC 3.1.3.9), a key enzyme in glucose homeostasis, catalyzes the hydrolysis of glucose 6-phosphate (G6P) to glucose and phosphate, the terminal steps in gluconeogenesis and glycogenolysis

alpha-D-glucose 6-phosphate(2-) (small molecule) up-regulates the quantity of α-D-glucose (small molecule) [extracellular] as its precursor.
  Evidence (PMID 12093795; Homo sapiens): Glucose-6-phosphatase (G6Pase), a key enzyme in glucose homeostasis, is anchored to the endoplasmic reticulum by nine transmembrane helices. The amino acids comprising the catalytic center of G6Pase include Lys(76), Arg(83), His(119), Arg(170), and His(176). During catalysis, a His residue in G6Pase becomes phosphorylated generating an enzyme-phosphate intermediate. Glucose-6-phosphatase (G6Pase,1 EC 3.1.3.9), a key enzyme in glucose homeostasis, catalyzes the hydrolysis of glucose 6-phosphate (G6P) to glucose and phosphate, the terminal steps in gluconeogenesis and glycogenolysis

alpha-D-glucose 1-phosphate(2-) (small molecule) up-regulates the quantity of alpha-D-glucose 6-phosphate(2-) (small molecule) as its precursor.
  Evidence (PMID 32898648; Homo sapiens): Human PGM1 deficiency is an inborn error of metabolism (OMIM: 614921), affecting cellular glucose homeostasis, the storage of glucose as glycogen, and the N-glycosylation of proteins. Like other PGM enzymes, the human protein catalyzes the Mg2+-dependent interconversion of glucose 1-phosphate (G1P) and glucose 6-phosphate (G6P).

PHKA2 (Phosphorylase b kinase regulatory subunit alpha, liver isoform) down-regulates the activity of PHKG1 by binding.
  Evidence (PMID 10487978; Homo sapiens): Phk is among the most complex of the protein kinases so far elucidated. It has one catalytic (gamma) subunit and three different regulatory (alpha, beta, and delta) subunits, a molecular mass of 1.3 X 106 daltons, and each holoenzyme molecule is presumed to contain four molecules of each subunit. The three regulatory subunits inhibit the phosphotransferase activity of the gamma subunit.

PHKA2 down-regulates the activity of PHKG2 by binding.
  Evidence (PMID 10487978; Homo sapiens): Phk is among the most complex of the protein kinases so far elucidated. It has one catalytic (gamma) subunit and three different regulatory (alpha, beta, and delta) subunits, a molecular mass of 1.3 X 106 daltons, and each holoenzyme molecule is presumed to contain four molecules of each subunit. The three regulatory subunits inhibit the phosphotransferase activity of the gamma subunit.

PHKA1 (Phosphorylase b kinase regulatory subunit alpha, skeletal muscle isoform) down-regulates the activity of PHKG2 by binding.
  Evidence (PMID 10487978; Homo sapiens): Phk is among the most complex of the protein kinases so far elucidated. It has one catalytic (gamma) subunit and three different regulatory (alpha, beta, and delta) subunits, a molecular mass of 1.3 X 106 daltons, and each holoenzyme molecule is presumed to contain four molecules of each subunit. The three regulatory subunits inhibit the phosphotransferase activity of the gamma subunit.

PHKA1 down-regulates the activity of PHKG1 by binding.
  Evidence (PMID 10487978; Homo sapiens): Phk is among the most complex of the protein kinases so far elucidated. It has one catalytic (gamma) subunit and three different regulatory (alpha, beta, and delta) subunits, a molecular mass of 1.3 X 106 daltons, and each holoenzyme molecule is presumed to contain four molecules of each subunit. The three regulatory subunits inhibit the phosphotransferase activity of the gamma subunit.

PYG (protein family: PYGL, PYGB, PYGM) up-regulates the quantity of alpha-D-glucose 1-phosphate(2-) (small molecule) by chemical modification.
  Evidence (PMID 3346228; Homo sapiens): Mammalian glycogen phosphorylases are found in at least three isozymic forms that can be distinguished by functional and structural properties as well as by the tissues in which they are preferentially expressed […] Each phosphorylase isozyme fulfills different physiological requirements even though all forms of the enzyme catalyze the same reaction, the phosphorolysis of glycogen to yield glucose 1-phosphate.

PHKG2 (Phosphorylase b kinase gamma catalytic chain, liver/testis isoform) up-regulates the activity of PYG (protein family) by phosphorylation.
  Evidence (PMID 22225877; Homo sapiens, Chang cell): It is well-characterized that GP is activated by PhK-mediated serine phosphorylation at Ser-15

PHKG1 (Phosphorylase b kinase gamma catalytic chain, skeletal muscle/heart isoform) up-regulates the activity of PYG (protein family) by phosphorylation.
  Evidence (PMID 22225877; Homo sapiens, Chang cell): It is well-characterized that GP is activated by PhK-mediated serine phosphorylation at Ser-15

Genes: PGM1, PGM2, PHKA1, PHKA2, PHKG1, PHKG2, PPP1CA, PPP1CB, PPP1CC, PRKACA, PRKACB, PRKACG, PYGB, PYGL, PYGM